Anpep (MGI:MGI:5000466)
Organism: Mus musculus
Type: Gene Ontology causal activity model

Other statements:
- Anpep (located in external side of plasma membrane) [PMID 21708977]